Caption: Generalized diagram of the flavonoid biosynthetic pathway. CHS = chalcone synthase; CHI = chalcone‐flavanone isomerase; FNS = flavone synthase; F3H = flavanone 3‐hydroxylase; F3′H = flavonoid 3′‐hydroxylase; F3′5′H = flavonoid 3′,5′‐hydroxylase; FLS = flavonol synthase; DFR = dihydroflavonol 4‐reductase; ANS = anthocyanidin synthase; UFGT = UDP flavonoid glucosyltransferase
Paper: Temperature and the evolution of flower color: A review. Elizabeth P. Lacey, et al. Am J Bot. 2025 Oct 07;113(1). PMC12816438, F2
Pathway figure: Generalized diagram of the flavonoid biosynthetic pathway
